Reaction: water (CHEBI:15377) + alpha-Neup5Ac-(2->8)-alpha-Neup5Ac (CHEBI:62097) => N-acetylneuraminate (CHEBI:35418) + N-acetylneuraminate (CHEBI:35418) + 2 hydron (CHEBI:15378)

Catalytic residues:
- Glu581 (Glu581 in PDB 1v0e chain A, CATH 2.120.10.10): activator, electrostatic stabiliser, increase nucleophilicity, promote heterolysis, proton acceptor, proton donor
- His350 (His350 in PDB 1v0e chain A, CATH 2.120.10.10): promote heterolysis, proton acceptor, proton donor, proton relay
- Tyr325 (Tyr325 in PDB 1v0e chain A, CATH 2.120.10.10): promote heterolysis, proton acceptor, proton donor
- Arg596 (Arg596 in PDB 1v0e chain A, CATH 2.120.10.10): electrostatic stabiliser, increase acidity
- Arg647 (Arg647 in PDB 1v0e chain A, CATH 2.120.10.10): electrostatic stabiliser, increase acidity

Mechanism proposal 1 (rating 2 of 3): In this mechanism Glu581 activates a water molecule for nucleophilic attack on the glycosidic linkage. The leaving group is protonated by the His350/Tyr325 proton relay. The two arginine residues act as electrostatic stabilizers.
Step 1. Glu581 activates a water molecule for nucleophilic attack on the glycosidic linkage. The His350/Tyr325 proton relay donates a proton to the leaving group.
Step 2. The proton relay regenerates the active site via a number of water molecules.
Chemical components: overall product formed, bimolecular nucleophilic substitution, native state of enzyme regenerated, proton relay, overall reactant used, proton transfer
References: (PMID:22851159)

Mechanism proposal 2 (rating 2 of 3): Endosialidases are proposed to work by catalysing the intramolecular self-cleavage of polySia that occurs spontaneously in mild acidic conditions: Arg 596 and Arg 647 bind the carboxyl group of polySia. This raises the pKa of the carboxyl so that it is protonated. The binding may also force the pyranose ring into an unfavourable boat conformation. The proton is transferred (intramolecularly) between the carboxyl and the oxygen atom in the glycosidic linkage, making the linking oxygen a good leaving group. The lone pair on the ring oxygen forms a -C=O+- bond, triggering the cleavage of the glycosidic bond and creating a planar, cationic transition state and intermediate that is stabilised by Glu 581. Water is nucleophilic and attacks the carbon of the -C=O+- group, quenching the positive charge on oxygen and relieving the strained planar conformation of the intermediate. Water is activated by Glu581. The products formed have terminal sialic acid units, one a hemiacetal and the other a primary alcohol.
Step 1. There is an intramolecular proton transfer from the carboxylate group to the oxygen of the glycosidic linkage.
Step 2. Electron movement from the ring oxygen to form a C=O bond causes the cleavage of the glycosidic linkage.
Step 3. Glu581 activates a water molecule for nucleophilic attack on the C=O bond and the product is formed.
Chemical components: bimolecular nucleophilic addition, overall product formed, electron transfer, heterolysis, overall reactant used, proton transfer
References: (PMID:8089131); (PMID:15608653)

Mechanism proposal 3 (rating 1 of 3): This is a single step version of the mechanism where the base is the substrate's own carboxylate group; this activates a water molecule which attacks the glycosidic linkage. Glu581 acts as an acid donating a proton to the leaving group. This mechanism follows an SN2 scheme.
Step 1. The carboxylate group of the substrate acts as a base to deprotonate a water molecule which performs nucleophilic attack on the glycosidic linkage. Glu581 acts an acid donating a proton to the leaving group.
Chemical components: overall reactant used, proton transfer, overall product formed, bimolecular nucleophilic substitution
References: (PMID:19411257)

The enzyme is endo-alpha-sialidase (EC 3.2.1.129), M-CSA entry 829. Reference protein:  (Q04830) of Escherichia phage K1F (Bacteriophage K1F).
E. coli K1, a major cause of neonatal sepsis and meningitis, surrounds itself in a capsule of poly alpha2,8-sialic acid (polySia), a sugar polymer that also acts as an important modulator of neuronal plasticity in the adult human host; hence, the mammalian immune system does not attack the bacterium. The bacteriophage K1F can hydrolyse this bacterial capsule using an endosialidase, which is a mushroom-shaped homotrimer. This enzyme may find use in the diagnosis or therapy of polySia-bearing tumours, and in the treatment of meningitis caused by polySia-encapsulated bacteria.
